limonin
Mus musculus, Comparative Toxicogenomics Database, MeSH C001546

Interactions in context:
- coumermycin inhibits the reaction [limonin inhibits the reaction [Arginine results in increased expression of BCL2 protein]] (PMID 34423886)
- coumermycin inhibits the reaction [limonin inhibits the reaction [Ceruletide results in increased expression of BCL2 protein]] (PMID 34423886)
- limonin inhibits the reaction [Arginine results in increased expression of BCL2 mRNA] (PMID 34423886)
- limonin inhibits the reaction [Arginine results in increased expression of BCL2 protein] (PMID 34423886)
- limonin inhibits the reaction [Ceruletide results in increased expression of BCL2 mRNA] (PMID 34423886)
- limonin inhibits the reaction [Ceruletide results in increased expression of BCL2 protein] (PMID 34423886)
- limonin inhibits the reaction [Benzo(a)pyrene results in decreased activity of CAT protein] (PMID 31702096)
- coumermycin inhibits the reaction [limonin inhibits the reaction [Arginine results in increased secretion of CCL2 protein]] (PMID 34423886)
- coumermycin inhibits the reaction [limonin inhibits the reaction [Ceruletide results in increased secretion of CCL2 protein]] (PMID 34423886)
- limonin inhibits the reaction [Arginine results in increased secretion of CCL2 protein] (PMID 34423886)
- limonin inhibits the reaction [Ceruletide results in increased secretion of CCL2 protein] (PMID 34423886)
- coumermycin inhibits the reaction [limonin inhibits the reaction [Arginine results in increased expression of CCND1 protein]] (PMID 34423886)
- coumermycin inhibits the reaction [limonin inhibits the reaction [Ceruletide results in increased expression of CCND1 protein]] (PMID 34423886)
- limonin inhibits the reaction [Arginine results in increased expression of CCND1 mRNA] (PMID 34423886)
- limonin inhibits the reaction [Arginine results in increased expression of CCND1 protein] (PMID 34423886)
- limonin inhibits the reaction [Ceruletide results in increased expression of CCND1 mRNA] (PMID 34423886)
- limonin inhibits the reaction [Ceruletide results in increased expression of CCND1 protein] (PMID 34423886)
- limonin inhibits the reaction [EPHX2 protein results in increased metabolism of stilbene oxide analog] (PMID 2043152)
- limonin inhibits the reaction [Benzo(a)pyrene results in decreased activity of GSR protein] (PMID 31702096)
- coumermycin inhibits the reaction [limonin inhibits the reaction [Arginine results in increased expression of HMOX1 protein]] (PMID 34423886)
- coumermycin inhibits the reaction [limonin inhibits the reaction [Ceruletide results in increased expression of HMOX1 protein]] (PMID 34423886)
- limonin inhibits the reaction [Arginine results in increased expression of HMOX1 protein] (PMID 34423886)
- limonin inhibits the reaction [Ceruletide results in increased expression of HMOX1 protein] (PMID 34423886)
- coumermycin inhibits the reaction [limonin inhibits the reaction [Arginine results in increased secretion of IL1B protein]] (PMID 34423886)
- coumermycin inhibits the reaction [limonin inhibits the reaction [Ceruletide results in increased secretion of IL1B protein]] (PMID 34423886)
- limonin inhibits the reaction [Arginine results in increased secretion of IL1B protein] (PMID 34423886)
- limonin inhibits the reaction [Benzo(a)pyrene results in increased activity of IL1B protein] (PMID 31702096)
- limonin inhibits the reaction [Ceruletide results in increased secretion of IL1B protein] (PMID 34423886)
- coumermycin inhibits the reaction [limonin inhibits the reaction [Arginine results in increased secretion of IL6 protein]] (PMID 34423886)
- coumermycin inhibits the reaction [limonin inhibits the reaction [Ceruletide results in increased secretion of IL6 protein]] (PMID 34423886)
- limonin inhibits the reaction [Arginine results in increased secretion of IL6 protein] (PMID 34423886)
- limonin inhibits the reaction [Ceruletide results in increased secretion of IL6 protein] (PMID 34423886)
- coumermycin inhibits the reaction [limonin inhibits the reaction [Arginine results in increased expression of JAK2 protein]] (PMID 34423886)
- coumermycin inhibits the reaction [limonin inhibits the reaction [Ceruletide results in increased expression of JAK2 protein]] (PMID 34423886)
- limonin inhibits the reaction [Arginine results in increased expression of JAK2 protein] (PMID 34423886)
- limonin inhibits the reaction [Ceruletide results in increased expression of JAK2 protein] (PMID 34423886)
- coumermycin inhibits the reaction [limonin inhibits the reaction [Arginine results in increased phosphorylation of STAT3 protein]] (PMID 34423886)
- coumermycin inhibits the reaction [limonin inhibits the reaction [Ceruletide results in increased phosphorylation of STAT3 protein]] (PMID 34423886)
- limonin inhibits the reaction [Arginine results in increased phosphorylation of STAT3 protein] (PMID 34423886)
- limonin inhibits the reaction [Ceruletide results in increased phosphorylation of STAT3 protein] (PMID 34423886)
- coumermycin inhibits the reaction [limonin inhibits the reaction [Arginine results in increased secretion of TNF protein]] (PMID 34423886)
- coumermycin inhibits the reaction [limonin inhibits the reaction [Ceruletide results in increased secretion of TNF protein]] (PMID 34423886)
- limonin inhibits the reaction [Arginine results in increased secretion of TNF protein] (PMID 34423886)
- limonin inhibits the reaction [Benzo(a)pyrene results in increased activity of TNF protein] (PMID 31702096)
- limonin inhibits the reaction [Ceruletide results in increased secretion of TNF protein] (PMID 34423886)

Effects on cell and tissue processes:
- limonin inhibits the reaction [Benzo(a)pyrene results in increased 5'-nucleotidase activity], in Serum (PMID 31702096)
- limonin inhibits the reaction [[Benzo(a)pyrene affects glutathione biosynthetic process] which results in decreased abundance of Glutathione] (PMID 31702096)
- coumermycin inhibits the reaction [limonin inhibits the reaction [Arginine results in increased glutathione metabolic process]], in Pancreas (PMID 34423886)
- coumermycin inhibits the reaction [limonin inhibits the reaction [[Arginine results in increased glutathione metabolic process] which results in decreased abundance of Glutathione]], in Pancreas (PMID 34423886)
- coumermycin inhibits the reaction [limonin inhibits the reaction [Ceruletide results in increased glutathione metabolic process]], in Pancreas (PMID 34423886)
- coumermycin inhibits the reaction [limonin inhibits the reaction [[Ceruletide results in increased glutathione metabolic process] which results in decreased abundance of Glutathione]], in Pancreas (PMID 34423886)
- limonin inhibits the reaction [Arginine results in increased glutathione metabolic process], in Pancreas (PMID 34423886)
- limonin inhibits the reaction [[Arginine results in increased glutathione metabolic process] which results in decreased abundance of Glutathione], in Pancreas (PMID 34423886)
- limonin inhibits the reaction [Ceruletide results in increased glutathione metabolic process], in Pancreas (PMID 34423886)
- limonin inhibits the reaction [[Ceruletide results in increased glutathione metabolic process] which results in decreased abundance of Glutathione], in Pancreas (PMID 34423886)
- limonin inhibits the reaction [Benzo(a)pyrene results in decreased glutathione peroxidase activity] (PMID 31702096)
- limonin inhibits the reaction [Benzo(a)pyrene results in decreased glutathione transferase activity] (PMID 31702096)
- limonin inhibits the reaction [Benzo(a)pyrene results in increased lactate dehydrogenase activity], in Serum (PMID 31702096)
- limonin inhibits the reaction [[Benzo(a)pyrene results in increased lipid catabolic process] which results in increased abundance of Malondialdehyde] (PMID 31702096)
- coumermycin inhibits the reaction [limonin inhibits the reaction [Arginine results in increased lipid oxidation]], in Pancreas (PMID 34423886)
- coumermycin inhibits the reaction [limonin inhibits the reaction [[Arginine results in increased lipid oxidation] which results in increased abundance of Malondialdehyde]], in Pancreas (PMID 34423886)
- coumermycin inhibits the reaction [limonin inhibits the reaction [Ceruletide results in increased lipid oxidation]], in Pancreas (PMID 34423886)
- coumermycin inhibits the reaction [limonin inhibits the reaction [[Ceruletide results in increased lipid oxidation] which results in increased abundance of Malondialdehyde]], in Pancreas (PMID 34423886)
- limonin inhibits the reaction [Arginine results in increased lipid oxidation], in Pancreas (PMID 34423886)
- limonin inhibits the reaction [[Arginine results in increased lipid oxidation] which results in increased abundance of Malondialdehyde], in Pancreas (PMID 34423886)
- limonin inhibits the reaction [Ceruletide results in increased lipid oxidation], in Pancreas (PMID 34423886)
- limonin inhibits the reaction [[Ceruletide results in increased lipid oxidation] which results in increased abundance of Malondialdehyde], in Pancreas (PMID 34423886)
- limonin results in increased negative regulation of receptor signaling pathway via JAK-STAT, in Pancreas (PMID 34423886)
- coumermycin inhibits the reaction [limonin inhibits the reaction [Arginine results in increased negative regulation of superoxide dismutase activity]], in Pancreas (PMID 34423886)
- coumermycin inhibits the reaction [limonin inhibits the reaction [Ceruletide results in increased negative regulation of superoxide dismutase activity]], in Pancreas (PMID 34423886)
- limonin inhibits the reaction [Arginine results in increased negative regulation of superoxide dismutase activity], in Pancreas (PMID 34423886)
- limonin inhibits the reaction [Ceruletide results in increased negative regulation of superoxide dismutase activity], in Pancreas (PMID 34423886)
- limonin inhibits the reaction [Arginine results in increased positive regulation of cellular extravasation], in Pancreas, Leukocytes (PMID 34423886)
- limonin inhibits the reaction [Ceruletide results in increased positive regulation of cellular extravasation], in Pancreas, Leukocytes (PMID 34423886)
- limonin inhibits the reaction [Arginine results in increased positive regulation of necrotic cell death], in Pancreas, Acinar Cells (PMID 34423886)
- limonin inhibits the reaction [Ceruletide results in increased positive regulation of necrotic cell death], in Pancreas, Acinar Cells (PMID 34423886)
- coumermycin inhibits the reaction [limonin inhibits the reaction [Arginine results in increased positive regulation of protein localization to nucleus]], in Pancreas (PMID 34423886)
- coumermycin inhibits the reaction [limonin inhibits the reaction [[Arginine results in increased positive regulation of protein localization to nucleus] which affects the localization of NFE2L2 protein]], in Pancreas (PMID 34423886)
- coumermycin inhibits the reaction [limonin inhibits the reaction [Ceruletide results in increased positive regulation of protein localization to nucleus]], in Pancreas (PMID 34423886)
- coumermycin inhibits the reaction [limonin inhibits the reaction [[Ceruletide results in increased positive regulation of protein localization to nucleus] which affects the localization of NFE2L2 protein]], in Pancreas (PMID 34423886)
- limonin inhibits the reaction [Arginine results in increased positive regulation of protein localization to nucleus], in Pancreas (PMID 34423886)
- limonin inhibits the reaction [[Arginine results in increased positive regulation of protein localization to nucleus] which affects the localization of NFE2L2 protein], in Pancreas (PMID 34423886)
- limonin inhibits the reaction [Ceruletide results in increased positive regulation of protein localization to nucleus], in Pancreas (PMID 34423886)
- limonin inhibits the reaction [[Ceruletide results in increased positive regulation of protein localization to nucleus] which affects the localization of NFE2L2 protein], in Pancreas (PMID 34423886)
- limonin inhibits the reaction [Arginine results in increased positive regulation of reactive oxygen species biosynthetic process], in Pancreas (PMID 34423886)
- limonin inhibits the reaction [Ceruletide results in increased positive regulation of reactive oxygen species biosynthetic process], in Pancreas (PMID 34423886)
- [coumermycin results in decreased response to triterpenoid] which results in decreased susceptibility to limonin, in Pancreas (PMID 34423886)
- limonin inhibits the reaction [Benzo(a)pyrene results in decreased superoxide dismutase activity] (PMID 31702096)
